Listeria monocytogenes 10403S: enzymatic reactions outside pathways, EC 6.3

Source: 10403s_RastCyc

Reactions:
- ATP + adenosyl-cobyrate + 1-amino-propan-2-ol <=> H+ + ADP + phosphate + adenosylcobinamide (EC 6.3.1.10; 6.3.1.10-RXN)
   enzyme: Adenosylcobinamide-phosphate synthase, encoded by LMRG_00638; located in plasma membrane (sensu Gram-positive Bacteria)
- an N10-formyl-tetrahydrofolate + ADP + phosphate <=> a tetrahydrofolate + ATP + formate (EC 6.3.4.3; RXN-6283)
   enzyme: Formate--tetrahydrofolate ligase (EC 6.3.4.3), encoded by LMRG_01023
- (R)-pantolactone + β-alanine <=> H+ + (R)-pantothenate (EC 6.3.2; RXN-6401)
   enzyme: Pantoate--beta-alanine ligase (EC 6.3.2.1), encoded by LMRG_01048
- O-ureidohomoserine + L-aspartate + ATP <=> H+ + canavaninosuccinate + AMP + diphosphate (EC 6.3.4.5; RXN-10)
   enzyme: FIG000301: Argininosuccinate synthase (EC 6.3.4.5), encoded by LMRG_01241
- tetrahydrofolate + L-glutamate + ATP <=> 2 H+ + tetrahydrofolate-L-glutamate + ADP + phosphate (EC 6.3.2.17; RXN-6102)
   enzyme: FIG000106: Dihydrofolate synthase (EC 6.3.2.12) / Folylpolyglutamate synthase (EC 6.3.2.17), encoded by LMRG_01417
- a folylpolyglutamate(n) + L-glutamate + ATP <=> a folylpolyglutamate(n) + phosphate + ADP (EC 6.3.2.17; RXN-3742)
   enzyme: FIG000106: Dihydrofolate synthase (EC 6.3.2.12) / Folylpolyglutamate synthase (EC 6.3.2.17), encoded by LMRG_01417
